Automatic matches of the figure's words to Homo sapiens gene names (unchecked): GPI, ACO2, GAPDH, IDH2, OGDH, PKM

Caption: A number of proteins identified and included as ‘signatures’ for low glucose (LG) conditions or androgen sensitivity (AI v AS) have known roles in regulation of the glycolysis pathway A. and TCA cycle B. As indicated in figure 9, a number of key enzymes within both pathways are either up or down-regulated in response to low glucose treatment (LG treatment) or between androgen independent (AI) and androgen sensitive (AS) PCa cell lines.
Paper: Probing the prostate tumour microenvironment I: impact of glucose deprivation on a cell model of prostate cancer progression. Claire Tonry, et al. Oncotarget. 2017 Feb 28;8(9):14374-14394. PMC5362412, F9
Pathway figure: Probing the prostate tumour microenvironment I: impact of glucose deprivation on a cell model of prostate cancer progression
